Phthalic Acids
Mus musculus, Comparative Toxicogenomics Database, MeSH D010795

Phthalic Acids analog results in decreased activity of protein:
- Cat (PMID 22936646)

Phthalic Acids analog results in decreased expression of protein:
- Gja1 (PMID 22936646)

Phthalic Acids analog results in increased expression of protein:
- Nos2 (PMID 22936646)

Interactions in context:
- Phthalic Acids inhibits the reaction [LHB protein results in increased expression of CYP11A1 mRNA] (PMID 19699292)
- Phthalic Acids inhibits the reaction [LHB protein results in increased expression of CYP17A1 mRNA] (PMID 19699292)
- Phthalic Acids inhibits the reaction [LHB protein results in increased abundance of Testosterone] (PMID 19699292)
- Phthalic Acids inhibits the reaction [LHB protein results in increased expression of SCARB1 mRNA] (PMID 19699292)
- Phthalic Acids inhibits the reaction [LHB protein results in increased expression of STAR mRNA] (PMID 19699292)

Effects on cell and tissue processes:
- Phthalic Acids analog results in decreased superoxide dismutase activity, in Liver (PMID 22936646)
